Reaction: diphosphate + H(+) + AMP + phosphoenolpyruvate = pyruvate + ATP + phosphate
Mass and charge balanced.
Compounds:
- diphosphate (MNXM11; chebi:33019), HO7P2, charge -3, SMILES [H]OP(=O)([O-])OP(=O)([O-])[O-]
- H(+) (MNXM1; mnx:PROTON), H, charge 1, SMILES [H+]
- AMP (MNXM728294; chebi:456215), C10H12N5O7P, charge -2, SMILES NC1=NC=NC2=C1N=CN2[C@@H]1O[C@H](COP(=O)([O-])[O-])[C@@H](O)[C@H]1O
- phosphoenolpyruvate (MNXM73; chebi:58702), C3H2O6P, charge -3, SMILES C=C(OP(=O)([O-])[O-])C(=O)[O-]
- pyruvate (MNXM23; chebi:15361), C3H3O3, charge -1, SMILES CC(=O)C(=O)[O-]
- ATP (MNXM3; chebi:30616), C10H12N5O13P3, charge -4, SMILES NC1=NC=NC2=C1N=CN2[C@@H]1O[C@H](COP(=O)([O-])OP(=O)([O-])OP(=O)([O-])[O-])[C@@H](O)[C@H]1O
- phosphate (MNXM9; chebi:43474), HO4P, charge -2, SMILES [H]OP(=O)([O-])[O-]

The same reaction in each source database:
- BiGG: AMP C10H12N5O7P + H+ + Phosphoenolpyruvate + Diphosphate = ATP C10H12N5O13P3 + Phosphate + Pyruvate
- BiGG: AMP C10H12N5O7P + H+ + Diphosphate + Phosphoenolpyruvate = ATP C10H12N5O13P3 + Phosphate + Pyruvate
- BiGG: AMP C10H12N5O7P + 2 H+ + Phosphoenolpyruvate + Diphosphate = ATP C10H12N5O13P3 + Phosphate + Pyruvate
- KEGG: ATP + Pyruvate + Orthophosphate <=> AMP + Phosphoenolpyruvate + Diphosphate
- MetaCyc: pyruvate + phosphate + ATP <=> H+ + phosphoenolpyruvate + AMP + diphosphate
- Rhea: pyruvate + phosphate + ATP = phosphoenolpyruvate + AMP + diphosphate + H(+)
- SABIO-RK: Pyruvate + ATP + Phosphate = Phosphoenolpyruvate + Diphosphate + AMP
- ModelSEED: ATP + Phosphate + Pyruvate = PPi + AMP + Phosphoenolpyruvate + 2 H+
- VMH: ATP + hydrogenphosphate + Pyruvate => h + Diphosphate + AMP + Phosphoenolpyruvate

Names: Pyruvate,phosphate dikinase.; Pyruvate phosphate dikinase; Pyruvate,phosphatedikinase.,glycosome; ATP:pyruvate,phosphate phosphotransferase; ATP:pyruvate, phosphate phosphotransferase; ATP:pyruvate,orthophosphate phosphotransferase; R00206; pyruvate, Pi dikinase; pyruvate, orthophosphate dikinase; pyruvate, phosphate dikinase; pyruvate-inorganic phosphate dikinase; pyruvate-phosphate dikinase; pyruvate-phosphate dikinase (phosphorylating); pyruvate-phosphate ligase; pyruvic-phosphate dikinase; pyruvic-phosphate ligase; PPDK; PYRUVATEORTHOPHOSPHATE-DIKINASE-RXN.d
EC numbers: 2.7.9.1 (pyruvate, phosphate dikinase)
Source identifiers: BiGG PPDK, BiGG PPDK_h, BiGG PPDKgr, BiGG PPDKh, KEGG R00206, MetaCyc PYRUVATEORTHOPHOSPHATE-DIKINASE-RXN, Rhea 10756, SABIO-RK 147, ModelSEED rxn00151, ModelSEED rxn20655, VMH PPDK
MetaNetX MNXR103107
